Caption: Proposed main steps in the carotenoid and retinal biosynthetic pathways of Haloarcula japonica. Solid arrows signify the main carotenoid biosynthetic steps. The dashed arrows indicate other possible carotenoid biosynthetic steps. Asterisks indicate the unidentified carotenoid biosynthetic enzymes.
Paper: Complete Biosynthetic Pathway of the C50 Carotenoid Bacterioruberin from Lycopene in the Extremely Halophilic Archaeon Haloarcula japonica. Ying Yang, et al. J Bacteriol. 2015 May;197(9):1614-1623. PMC4403650, FIG 1
Pathway figure: Proposed main steps in the carotenoid and retinal biosynthetic pathways of Haloarcula japonica
